Candidate Homo sapiens genes, from OCR of the figure and alias matching: ATP8A2, EIF2S1, EIF2S3, EIF2S2, GEN1, TIMP1, MTG1

Caption: Modeling the interaction between translating ribosomes and Gcn2, Gcn1, Rbg1, and Gir2. (A) Gcn1 interacts with Gcn2 on the ribosome for detecting uncharged tRNAs under amino acid starvation. This leads to the stimulation of the Gcn2 kinase domain, subsequent phosphorylation of its substrate eIF-2α, and finally to the activation of the general amino acid control (see references and ). (B) On the ribosome, Gir2 binds simultaneously Rbg1 via its C-terminal domain, and Gcn1 binds via its N-terminal domain. In a manner analogous to the general amino control pathway described in panel A, the Rbg1 pathway may receive a signal from Gcn1 that is relayed through Gir2. It is possible that this signal alters the guanine nucleotide bound state of Rbg1 to elicit an as-yet-undefined biological response.
Paper: Saccharomyces cerevisiae Rbg1 Protein and Its Binding Partner Gir2 Interact on Polyribosomes with Gcn1 . P. K. Wout, et al. Eukaryot Cell. 2009 Jul;8(7):1061-1071. PMC2708457, F8
Pathway figure: Modeling the interaction between translating ribosomes and Gcn2, Gcn1, Rbg1, and Gir2
